ModelSEED biochemistry: EC 1.1.7

1 reactions.

rxn22734 | RXN-12274.c | Formate + Oxidized-hydrogenase-3 <=> CO2 + 6 H+ + Reduced-hydrogenase-3 | EC 1.1.7.-; MetaCyc RXN-12274; not balanced as written (CI:5)